# NADH-ubiquinone oxidoreductase chain 5 (gene ND5, UniProt Q8HC24, BMDBP00285)

Organism: Bos taurus
Type: enzyme
General function: Energy production and conversion
Specific function: Core subunit of the mitochondrial membrane respiratory chain NADH dehydrogenase (Complex I) that is believed to belong to the minimal assembly required for catalysis. Complex I functions in the transfer of electrons from NADH to the respiratory chain. The immediate electron acceptor for the enzyme is believed to be ubiquinone.

## Associated metabolites
Ubiquinol; QH2; NADH; Ubiquinone; Ubiquinol-6